MNXR101086: Lipoteichoic acid synthesis n24 linked N acetylglucosamine substituted

Reaction: 2400 UDP (MNXM1102128) + 2400 CMP (MNXM1103302) + Lipoteichoic acid n24 linked N acetyl D glucosamine (MNXM164889) = 2400 UDP-N-acetyl-alpha-D-glucosamine (MNXM1104529) + Diglucosyl 1 2 diacylglycerol (MNXM162834) + 2400 CDP-glycerol (MNXM740148)
Not balanced or not checked.
Compounds:
- UDP (MNXM1102128; chebi:58223), C9H11N2O12P2, charge -3, SMILES O=C1C=CN([C@@H]2O[C@H](COP(=O)([O-])OP(=O)([O-])[O-])[C@@H](O)[C@H]2O)C(=O)N1
- CMP (MNXM1103302; chebi:60377), C9H12N3O8P, charge -2, SMILES NC1=NC(=O)N([C@@H]2O[C@H](COP(=O)([O-])[O-])[C@@H](O)[C@H]2O)C=C1
- Lipoteichoic acid n24 linked N acetyl D glucosamine (MNXM164889; biggM:lipo2_24_BS)
- UDP-N-acetyl-alpha-D-glucosamine (MNXM1104529; chebi:57705), C17H25N3O17P2, charge -2, SMILES CC(=O)N[C@H]1[C@@H](OP(=O)([O-])OP(=O)([O-])OC[C@H]2O[C@@H](N3C=CC(=O)NC3=O)[C@H](O)[C@@H]2O)O[C@H](CO)[C@@H](O)[C@@H]1O
- Diglucosyl 1 2 diacylglycerol (MNXM162834; biggM:d12dg_BS)
- CDP-glycerol (MNXM740148; chebi:58311), C12H19N3O13P2, charge -2, SMILES NC1=NC(=O)N([C@@H]2O[C@H](COP(=O)([O-])OP(=O)([O-])OC[C@H](O)CO)[C@@H](O)[C@H]2O)C=C1

The same reaction in each source database:
- BiGG LIPO2S24_BS (Lipoteichoic acid synthesis n24 linked N acetylglucosamine substituted): 2400 CMP C9H12N3O8P + 4800 H+ + 2400 UDP C9H11N2O12P2 + Lipoteichoic acid  n24   linked  N acetyl D glucosamine C31036H54272N2400O25500P2400 = 2400 UDP-N-acetyl-D-glucosamine + 2400 CDPglycerol C12H19N3O13P2 + Diglucosyl 1 2 diacylglycerol C4636H8672O1500
